Ccm2 (MGI:MGI:2384924)
Organism: Mus musculus
Type: Gene Ontology causal activity model

Annotated activities:
- Ccm2 acts causally upstream of or within vasculature development (results in development of dorsal aorta) [PMID 19151727]
- Ccm2 acts causally upstream of or within endothelial tube morphogenesis [PMID 19151727]
- Ccm2 acts causally upstream of or within in utero embryonic development [PMID 19151727]
- Ccm2 acts causally upstream of or within multicellular organism growth [PMID 19151727]
- Ccm2 acts causally upstream of or within endothelial cell development (results in development of blood vessel endothelial cell) [PMID 19151727]
- Ccm2 acts causally upstream of or within inner ear development [PMID 21795542]
- Ccm2 acts causally upstream of or within heart development (results in development of heart) [PMID 19151727]
- Ccm2 acts causally upstream of or within pericardium development (results in development of pericardial component) [PMID 19151727]
- Ccm2 acts causally upstream of or within heart development [PMID 19151727]
- Ccm2 acts causally upstream of or within vasculogenesis [PMID 19151727]
- Ccm2 acts causally upstream of or within blood vessel endothelial cell differentiation (results in acquisition of features of blood vessel endothelial cell) [PMID 19151727]
- Ccm2 acts causally upstream of or within cell-cell junction organization [PMID 19151727]
- Ccm2 acts causally upstream of or within venous blood vessel morphogenesis [PMID 19151727]
- Ccm2 acts causally upstream of or within blood vessel development [PMID 19151727]
- Ccm2 has protein binding; input Krit1 [PMID 22898778]
- Ccm2 has protein binding; input Pdcd10 [PMID 22898778]
- Ccm2 has protein binding [PMID 19151727]
Other statements:
- Ccm2 (part of protein-containing complex) [PMID 19151727]